Reaction: diphosphate + AMP = ATP + L-phenylalanine + a tRNAPhe
Not balanced or not checked.
Compounds:
- diphosphate (MNXM11; chebi:33019), HO7P2, charge -3, SMILES [H]OP(=O)([O-])OP(=O)([O-])[O-]
- AMP (MNXM728294; chebi:456215), C10H12N5O7P, charge -2, SMILES NC1=NC=NC2=C1N=CN2[C@@H]1O[C@H](COP(=O)([O-])[O-])[C@@H](O)[C@H]1O
- ATP (MNXM3; chebi:30616), C10H12N5O13P3, charge -4, SMILES NC1=NC=NC2=C1N=CN2[C@@H]1O[C@H](COP(=O)([O-])OP(=O)([O-])OP(=O)([O-])[O-])[C@@H](O)[C@H]1O
- L-phenylalanine (MNXM741664; chebi:58095), C9H11NO2, charge 0, SMILES [NH3+][C@@H](CC1=CC=CC=C1)C(=O)[O-]
- a tRNAPhe (MNXM90753; metacycM:PHE-tRNAs), C28H34N11O21P3*, charge -3, SMILES [*]OP(=O)([O-])OC[C@H]1O[C@@H](N2C=CC(N)=NC2=O)[C@H](O)[C@@H]1OP(=O)([O-])OC[C@H]1O[C@@H](N2C=CC(N)=NC2=O)[C@H](O)[C@@H]1OP(=O)([O-])OC[C@H]1O[C@@H](N2C=NC3=C(N)N=CN=C32)[C@H](O)[C@@H]1O

The same reaction in each source database:
- ModelSEED: ATP + L-Phenylalanine + PHE-tRNAs = PPi + AMP

Names: phenylalanine--tRNA ligase
EC numbers: 6.1.1.20 (phenylalanine--tRNA ligase)
Source identifiers: ModelSEED rxn47831
MetaNetX MNXR187663
